Relations of Homo sapiens SLFNL1 in Comparative Toxicogenomics Database, through Pathway Commons
Gene-to-gene relations here were derived automatically, often by joining two papers through a shared chemical. They need not mean that one gene acts on the other.

SLFNL1 is affected by 2,3,7,8-tetrachlorodibenzodioxine [PMID 21570461, 22298810]; CGP 52608 [PMID 28238834]; Resveratrol [PMID 23557933]; benzo[a]pyrene [PMID 27901495]; bisphenol A [PMID 31601247, 32028606]; diazinon [PMID 22964155]; nickel atom [PMID 24768652]; quercitrin [PMID 25193878].
SLFNL1 is in a complex with RORA.